Organism: Escherichia coli K-12
EC: 2.2.1.1
Copies in the complex: 2

Reactions catalysed:
Xylulose 5-phosphate + D-Ribose 5-phosphate <=> D-Sedoheptulose 7-phosphate + D-Glyceraldehyde 3-phosphate

Function:
Involved in catalytic activity. Sedoheptulose 7-phosphate + D-glyceraldehyde 3-phosphate = D-ribose 5-phosphate + D-xylulose 5-phosphate.

Enzyme or complex: Transketolase I (Transketolase 1, tktA, UniProt P27302)